Umbralisib Predicted Metabolism Pathway new (PW176159)

Organism: Homo sapiens
Category: Metabolic

Summary:
Metabolites of Umbralisib are predicted with biotransformer.

Proteins:
Cytochrome P450 3A4 (CYP3A4, P08684)

Compounds and other labels in the diagram:
Liver

References:
PMID 35536252